Organism: Geomys breviceps (Baird's pocket gopher)

Member: Cytochrome c oxidase subunit 1, gene MT-CO1, UniProt Q6EGH9, EC 7.1.1.9
  4 Fe(II)-[cytochrome c] + O2 + 8 H(+)(in) => 4 Fe(III)-[cytochrome c] + 2 H2O + 4 H(+)(out) [RHEA:11436]
  Cofactors: heme, Cu cation
  Location: Mitochondrion inner membrane; Multi-pass membrane protein
  Evidence for the pathway: by similarity

Pathway: oxidative phosphorylation (energy metabolism) in Geomys breviceps (Baird's pocket gopher).
